Organism: Rattus norvegicus
Source: miRTarBase
Content: experimentally tested microRNA to target interactions; genes are those of the organism named

Repressed targets with strong evidence (5):
- Psen1 (presenilin 1): Luciferase reporter assay, Western blot; PMID 27804997
- Foxp1 (forkhead box P1): Luciferase reporter assay, Western blotting, qRT-PCR, Flow cytometry (site AUUGGGAAAGAAGCAAAACAAA); PMID 33128129
- Rasd1 (ras related dexamethasone induced 1): qRT-PCR, Western blot; PMID 24548484
- Pdk1 (pyruvate dehydrogenase kinase 1): Luciferase reporter assay, Western blot (site ACCCAACCACACAAAGAACAAA); PMID 18591395
- Bcl2l2 (Bcl2-like 2): Luciferase reporter assay, Western blotting, qRT-PCR, Flow cytometry; PMID 33128129

microRNA: rno-miR-375-3p
